Organism: Mus musculus
Source: miRTarBase
Content: experimentally tested microRNA to target interactions; genes are those of the organism named

Weak evidence from HITS-CLIP聽, PMID 24038734 (1):
Gmps

microRNA: hsa-miR-1292-3p
